A drug

## Properties
* Formula: C9H15N3
* Exact mass: 165.1266
* Mol weight: 165.24

## Efficacy
* Analgesic, Anti-inflammatory

The drug described above: Tetrydamine (USAN)
KEGG drug D06099
Also called: Tetridamine (INN)

## Cross-references
* CAS: 17289-49-5
* PubChem: 47207757
* LigandBox: D06099
* NIKKAJI: J9.095F
